p38 signaling to the chromatin in muscle progenitor cells
Chromatin: the interface between extrinsic cues and the epigenetic regulation of muscle regeneration. Valentina Guasconi, et al. Trends Cell Biol. ;19(6):286-294. PMC2807132, F2

p38 signaling to the chromatin in muscle progenitor cells. Extracellular cues released in the regenerative environment, such as TNFα, Amphoterin or HMGB1, and the engagement of the cell-surface receptor CDO [], are transduced in MSCs by combinations of intracellular signaling that culminate with the activation of p38 kinases []. It seems that p38α has a major role in the control of muscle-gene transcription []. Important determinants of p38 activity include the combination of external cues, the magnitude of activation, the intracellular distribution of p38 isoforms and the substrate availability. The nuclear translocation and chromatin localization of p38 is controlled by the TGF-β signaling via transforming-growth-factor-β-activated protein kinase (TAK), the transforming-growth-factor-β-activated 7 protein-kinase-1-binding protein (TAB) and possibly by other intracellular cascades. Potential effectors of the p38 pathway are downstream kinases, such as mitogen and stress activated protein kinase-1 (MSK-1) and p38-regulated/activated protein kinase (PRAK). In differentiating muscle progenitors, p38 kinases (and possibly other downstream kinases) are detected on the chromatin of target genes, where they control key events leading to the assembly of productive muscle transcriptosome []. In particular, the simultaneous recruitment of the Ash2L-containing methyltransferase complex (MLL/TrxG) via p38-mediated phosphorylation of MEF2D [], and the SWI/SNF CMCs via p38-mediated phosphorylation of BAF60 [] promote local H3–K4 trimethylation and chromatin remodeling – two crucial events for activation of transcription. It is possible that the formation of the MyoD–E47 homodimer – which is stimulated by p38-depndent phosphorylation of E47 [] – contributes to the recruitment of MLL/TrxG and SWI/SNF to muscle-gene promoters.

Text mining of the figure suggests these Homo sapiens genes: HMGB1, CDC42, MEF2D
